Compound: L-Adrenaline
KEGG compound C00788
Also called: (R)-(-)-Adrenaline; (R)-(-)-Epinephrine; (R)-(-)-Epirenamine; (R)-(-)-Adnephrine; 4-[(1R)-1-Hydroxy-2-(methylamino)ethyl]-1,2-benzenediol

## Properties
* Formula: C9H13NO3
* Exact mass: 183.0895
* Mol weight: 183.20

## Reactions
* S-Adenosyl-L-methionine + L-Noradrenaline <=> S-Adenosyl-L-homocysteine + L-Adrenaline (R02533, EC 2.1.1.28)
* L-Adrenaline + H2O + Oxygen <=> 3,4-Dihydroxymandelaldehyde + Methylamine + Hydrogen peroxide (R02919, EC 1.4.3.4)
* S-Adenosyl-L-methionine + L-Adrenaline <=> S-Adenosyl-L-homocysteine + L-Metanephrine (R02920, EC 2.1.1.6)

## Pathways
* Tyrosine metabolism (map00350)
* Metabolic pathways (map01100)
* Two-component system (map02020)
* Quorum sensing (map02024)
* cAMP signaling pathway (map04024)
* Neuroactive ligand-receptor interaction (map04080)
* Hormone signaling (map04081)
* Neuroactive ligand signaling (map04082)
* Adrenergic signaling in cardiomyocytes (map04261)
* Regulation of lipolysis in adipocytes (map04923)
* Renin secretion (map04924)
* Chemical carcinogenesis - receptor activation (map05207)

## Modules
* Catecholamine biosynthesis, tyrosine => dopamine => noradrenaline => adrenaline (M00042)

## Networks
* Dopamine and serotonin metabolism (nt06028)
* PI3K signaling (cancer) (nt06214)
* cAMP signaling (cancer) (nt06234)
* Neuroactive ligand signaling (nt06544)

## Classification
* Compounds with biological roles > Hormones and transmitters > Other hormones > Adrenalines
* Compounds with biological roles > Hormones and transmitters > Neurotransmitters > Biogenic amines
* Prodrugs [br08324.html]

## Comment
* Same as: D00095

## Cross-references
* CAS: 51-43-4
* PubChem: 4046
* ChEBI: 28918
* KNApSAcK: C00029643
* PDB-CCD: ALE[PDBj]
* J-GLOBAL: J9.224J
